RHEA:36107: gibberellin A9 O-methyltransferase

Enzyme classification: EC 2.1.1.275, gibberellin A9 O-methyltransferase; EC 2.1.1.276, gibberellin A4 carboxyl methyltransferase
Equation: gibberellin A4 + S-adenosyl-L-methionine = O-methyl gibberellin A4 + S-adenosyl-L-homocysteine
Left side:
- gibberellin A4 [gibberellin A4(1−)]: CHEBI:73251; formula C19H23O5, charge -1; SMILES C=C1C[C@]23C[C@H]1CC[C@H]2[C@@]12CC[C@H](O)[C@@](C)(C(=O)O1)[C@H]2[C@@H]3C(=O)[O-]
- S-adenosyl-L-methionine [S-adenosyl-L-methionine zwitterion]: CHEBI:59789; formula C15H23N6O5S, charge 1; SMILES C[S+](CC[C@H]([NH3+])C(=O)[O-])C[C@H]1O[C@@H](n2cnc3c(N)ncnc32)[C@H](O)[C@@H]1O
Right side:
- O-methyl gibberellin A4 [gibberellin A4 methyl ester]: CHEBI:73252; formula C20H26O5, charge 0; SMILES C=C1C[C@]23C[C@H]1CC[C@H]2[C@@]12CC[C@H](O)[C@@](C)(C(=O)O1)[C@H]2[C@@H]3C(=O)OC
- S-adenosyl-L-homocysteine [S-adenosyl-L-homocysteine zwitterion]: CHEBI:57856; formula C14H20N6O5S, charge 0; SMILES Nc1ncnc2c1ncn2[C@@H]1O[C@H](CSCC[C@H]([NH3+])C(=O)[O-])[C@@H](O)[C@H]1O
Reaction SMILES (left to right): [H][C@]12CC[C@]3([H])[C@](CC1=C)(C2)[C@@H](C(=O)[O-])[C@@]1([H])[C@@]32CC[C@H](O)[C@@]1(C)C(=O)O2.C[S+](CC[C@H]([NH3+])C(=O)[O-])C[C@H]1O[C@@H](N2C=NC3=C2N=CN=C3N)[C@H](O)[C@@H]1O>>[H][C@@]12CC[C@@H]3C[C@]1(CC3=C)[C@@H](C(=O)OC)[C@@]1([H])[C@@]23CC[C@H](O)[C@@]1(C)C(=O)O3.NC1=NC=NC2=C1N=CN2[C@@H]1O[C@H](CSCC[C@H]([NH3+])C(=O)[O-])[C@@H](O)[C@H]1O
Status: approved, chemically balanced.
Gene Ontology function: GO:0102118 gibberellin A4 carboxyl methyltransferase activity
Cross-references: MetaCyc RXN-11359; KEGG R10450

Enzymes curated in Swiss-Prot (1 proteins, 1 organisms):
- Arabidopsis thaliana (Mouse-ear cress): GAMT2, Gibberellic acid methyltransferase 2 (Q5XF78; experimental; PMID:17220201)

Literature: PMID:17220201
